RHEA:37287: L-alanyl-L-leucine(out) + ATP + H2O = L-alanyl-L-leucine(in) + ADP + phosphate + H(+)

Left side:
- L-alanyl-L-leucine [Ala-Leu zwitterion] (outside): CHEBI:74389; formula C9H18N2O3, charge 0; SMILES CC(C)C[C@H](NC(=O)[C@H](C)[NH3+])C(=O)[O-]
- ATP [ATP(4−)]: CHEBI:30616; formula C10H12N5O13P3, charge -4; SMILES Nc1ncnc2c1ncn2[C@@H]1O[C@H](COP(=O)([O-])OP(=O)([O-])OP(=O)([O-])[O-])[C@@H](O)[C@H]1O
- H2O [water]: CHEBI:15377; formula H2O, charge 0; SMILES O
Right side:
- L-alanyl-L-leucine [Ala-Leu zwitterion] (inside): CHEBI:74389; formula C9H18N2O3, charge 0; SMILES CC(C)C[C@H](NC(=O)[C@H](C)[NH3+])C(=O)[O-]
- ADP [ADP(3−)]: CHEBI:456216; formula C10H12N5O10P2, charge -3; SMILES Nc1ncnc2c1ncn2[C@@H]1O[C@H](COP(=O)([O-])OP(=O)([O-])[O-])[C@@H](O)[C@H]1O
- phosphate [hydrogenphosphate]: CHEBI:43474; formula HO4P, charge -2; SMILES O=P([O-])([O-])O
- H(+) [hydron]: CHEBI:15378; formula H, charge 1; SMILES [H+]
Reaction SMILES (left to right): CC(C)C[C@H](NC(=O)[C@H](C)[NH3+])C(=O)[O-].NC1=NC=NC2=C1N=CN2[C@@H]1O[C@H](COP(=O)([O-])OP(=O)([O-])OP(=O)([O-])[O-])[C@@H](O)[C@H]1O.[H]O[H]>>CC(C)C[C@H](NC(=O)[C@H](C)[NH3+])C(=O)[O-].NC1=NC=NC2=C1N=CN2[C@@H]1O[C@H](COP(=O)([O-])OP(=O)([O-])[O-])[C@@H](O)[C@H]1O.O=P([O-])([O-])O.[H+]
Status: approved, transport across a membrane, chemically balanced.

Literature: PMID:18667554
